Text mining of the figure suggests these Homo sapiens genes: CD14, TLR4, MYD88, TRAF6

Caption: Mechanism of thymol in relieving inflammation. Cells receive various stimuli and activate IκB kinases (IκKs) through the TLR4 signaling pathway, and then IκB proteins are phosphorylated, ubiquitinated, and degraded, and NF-κB dimers are released. The NF-κB dimer is then further activated through various post-translational modifications and translocated into the nucleus to bind to target genes to promote pro-inflammatory gene transcription. In addition, by activating the MAPKs family, it can promote the expression of c-jun terminal kinases (JNK) 1/2, extracellular signal-regulated kinase (ERK), and p38 for activation, thereby promoting the nuclear entry of activator protein 1 (AP-1) to regulate the expression of pro-inflammatory genes. Thymol inhibits the dissociation of the IκB protein and NF-κB dimer and the activation of the mitogen-activated protein kinase (MAPK) signaling pathway to relieve inflammation.
Paper: Protective Effects of Natural Antioxidants on Inflammatory Bowel Disease: Thymol and Its Pharmacological Properties. Yao Liu, et al. Antioxidants (Basel). 2022 Oct;11(10):1947. PMC9598597, F3
Pathway figure: Protective Effects of Natural Antioxidants on Inflammatory Bowel Disease: Thymol and Its Pharmacological Properties
